Organism: Homo sapiens

Regulation collected from pathway and interaction resources:
TRIM28 (Transcription intermediary factor 1-beta) acts on [this gene product] [HPRD, PhosphoPoint, SPIKE; PMID 16169070]
AR (Androgen receptor) regulates transcription of [this gene product] [HTRIdb; PMID 20610535]
Small molecules without a cited paper, each acts on [this gene product]: 148124, 5426 [CancerDrugsDB]
Binding partners, no direction known: KRTAP4-12 [HPRD, SPIKE; PMID 16189514, 16713569]; MDFI [HPRD, HuRI, IntAct, SPIKE; PMID 16189514, 25416956, 32296183, 16713569]; PLSCR1 [HPRD, SPIKE; PMID 16189514, 16713569]; PNMA1 [HuRI, IntAct; PMID 21516116, 25416956, 32296183]; RALY [HPRD, SPIKE; PMID 16169070, 16713569]

Intercellular roles and location: intracellular, transmembrane, transmembrane predicted

Target: SPG7
Identifier: Q9UQ90
Protein name: Mitochondrial inner membrane m-AAA protease component paraplegin